shikimate dehydrogenase
KEGG ortholog K00014
Symbol: aroE
EC: 1.1.1.25

[Reactions catalysed]
Shikimate + NADP+ <=> 3-Dehydroshikimate + NADPH + H+ (R02413)
3-Dehydroshikimate + NADP+ <=> 3,5-Dehydroshikimate + NADPH + H+ (R12885)

[Pathways]
Phenylalanine, tyrosine and tryptophan biosynthesis (map00400)
Biosynthesis of various plant secondary metabolites (map00999)
Metabolic pathways (map01100)
Biosynthesis of secondary metabolites (map01110)
Biosynthesis of amino acids (map01230)

[Modules]
Shikimate pathway, phosphoenolpyruvate + erythrose-4P => chorismate (M00022)

[Functional classification]
Enzymes > 1. Oxidoreductases > 1.1  Acting on the CH-OH group of donors > 1.1.1  With NAD+ or NADP+ as acceptor > 1.1.1.25  shikimate dehydrogenase (NADP+)

[Genes in model organisms]
Escherichia coli K-12 MG1655: aroE
Bacillus subtilis subsp. subtilis 168: aroE
Pseudomonas aeruginosa PAO1: aroE, PA0244

[Cross-references]
COG: COG0169
GO: 0004764

[References]
Anton IA and Coggins JR. Sequencing and overexpression of the Escherichia coli aroE gene encoding shikimate dehydrogenase. Biochem J 249:319-26 (1988) PMID:3277621
